Caption: Acylglucose biosynthetic pathway. Fatty acids are activated by means of UDPglucose-dependent transglucosylation to form the high-energy acyl donor molecule, 1-O-acyl-β-glucose. Two equivalents of the activated 1-O-acyl-β-glucose intermediate then undergo enzyme-catalyzed disproportionation to form 1,2-substituted diacylglucose and glucose. In this figure, isobutyrate represents the acyl group; however, branched and straight short (C4–C5) to medium (C10–C12) chain fatty acids are used in acylglucose biosynthesis and are activated by chain length-specific UDPglucose:fatty acid transglucosylases.
Paper: An acyltransferase catalyzing the formation of diacylglucose is a serine carboxypeptidase-like protein. Alice X. Li, et al. Proc Natl Acad Sci U S A. 2000 Jun 6;97(12):6902-6907. PMC18773, F1
Pathway figure: Acylglucose biosynthetic pathway
